Candidate Homo sapiens genes, from OCR of the figure and alias matching: STAC3, CD28, CD8A, CD8B, TNFRSF9, HCST, CD244, NCR1, KLRK1, NCR2, TYROBP, FCRLB

Caption: NK-CAR designs. Early studies exploring CAR-NK cells used CAR constructs optimized for T cell signaling and function (A, B). Later, many investigators begin to study costimulatory domains specific for NK cell signaling, such as DAP10, DAP12 or 2B4 (C, D). DAP10 is the adaptor molecule of NKG2D and acts via a Syk-independent regulatory pathway (). DAP12 is the adaptor molecules of NKG2C, NKp44 and activating killer immunoglobulin receptors (KIRs) and contain immunoreceptor tyrosine-based activation motifs (ITAMs) (). 2B4, an important co-stimulation factor of NK activation, contains immunoreceptor tyrosine-based switch motifs (ITSMs) that recruit adaptor molecules such as SLAM-associated protein (SAP) to mediate signal transduction (). We design a new CARs that replace ITAMs of CD3ζ with FcϵRIγ and DAP12 (E).
Paper: NK Cell-Based Immunotherapy and Therapeutic Perspective in Gliomas. Changqing Pan, et al. Front Oncol. 2021;11:751183. PMC8576093, F2
Pathway figure: NK Cell-Based Immunotherapy and Therapeutic Perspective in Gliomas
